L-methionine salvage cycle II (plants) (MetaCyc pathway; reactions matched in BKMS-react)

1. S-adenosyl-L-methionine = 1-aminocyclopropane-1-carboxylate + methylthioadenosine
   enzyme: 1-aminocyclopropane-1-carboxylate synthase (EC 4.4.1.14) [Arabidopsis thaliana ACS11, ACS2, ACS4, ACS5, ACS6, ACS7, ACS8, ACS9]
   note: natural substrates
   ids: KEGG R00179; MetaCyc 4.4.1.14-RXN; SABIO-RK 732; BRENDA BR3440,BS368525
Gene names in square brackets are Swiss-Prot proteins with that EC number.